Lavigne2021 - Non-spatial model of viral infection dynamics and interferon response of well-mixed viral infection (BioModels BIOMD0000001021)

Organism: Homo sapiens
Publication: PMID 33622135
Annotated as: GO:0140374, GO:0071345, GO:0019221, GO:0038001, GO:0035425

This ordinary differential equation model is described in the following article: "Autocrine and paracrine interferon signalling as ‘ring vaccination’ and ‘contact tracing’ strategies to suppress virus infection in a host" G. Michael Lavigne, Hayley Russell, Barbara Sherry and Ruian Ke DOI: 10.1098/rspb.2020.3002
Comment: This model is based on the ordinary differential equations of the non-spatial model of well-mixed viral infection stated in the manuscript (Eq. 2.1 in the article).
Abstract: The innate immune response, particularly the interferon response, represents a first line of defence against viral infections. The interferon molecules produced from infected cells act through autocrine and paracrine signalling to turn host cells into an antiviral state. Although the molecular mechanisms of IFN signalling have been well characterized, how the interferon response collectively contribute to the regulation of host cells to stop or suppress viral infection during early infection remain unclear. Here, we use mathematical models to delineate the roles of the autocrine and the paracrine signalling, and show that their impacts on viral spread are dependent on how infection proceeds. In particular, we found that when infection is well-mixed, the paracrine signalling is not as effective; by contrast, when infection spreads in a spatial manner, a likely scenario during initial infection in tissue, the paracrine signalling can impede the spread of infection by decreasing the number of susceptible cells close to the site of infection. Furthermore, we argue that the interferon response can be seen as a parallel to population-level epidemic prevention strategies such as ‘contact tracing’ or ‘ring vaccination’. Thus, our results here may have implications for the outbreak control at the population scale more broadly.

Compartments: whole_organism (size 1) 

Species
- Target_cells: initial 4e+08; CL:0000000; EFO:0001460
- Infected_cells: initial 0; BTO:0000152
- Infected_cells_antiviral: initial 0; BTO:0000152
- Refractory_cells: initial 0; CL:0000000; EFO:0001460
- Virions: initial 100
- IFN: initial 0; NCIT:C20493
- Fraction_target_cells_remaining: initial 1; fixed; CL:0000000; EFO:0001460

Reactions
1. Infection: Target_cells => Infected_cells
   modifier: Virions (raises the rate)
   rate = whole_organism * Rate_Law_for_Infection(Beta, Virions, Target_cells)
2. Refractory_state: Target_cells <=> Refractory_cells
   modifier: IFN (raises the rate)
   rate = whole_organism * Rate_Law_for_Refractory_state(Phi, IFN, Target_cells, Refractory_cells, Rho)
   GO:0051607
3. Antiviral_response: Infected_cells => Infected_cells_antiviral
   modifier: IFN (raises the rate)
   rate = whole_organism * Rate_Law_for_Antiviral_response(Phi, IFN, Infected_cells, k)
   GO:0051607
4. Infected_cell_death: Infected_cells => (nothing)
   rate = whole_organism * Delta * Infected_cells
   GO:0008219
5. Antiviral_infected_cell_death: Infected_cells_antiviral => (nothing)
   rate = whole_organism * Delta * Infected_cells_antiviral
   GO:0008219
6. Virus_release: (nothing) => Virions
   modifiers: Infected_cells (raises the rate), Infected_cells_antiviral (raises the rate)
   rate = whole_organism * Rate_Law_for_Virus_release(p, Infected_cells, f, Infected_cells_antiviral)
   GO:0019076
7. IFN_release: (nothing) => IFN
   modifiers: Infected_cells (raises the rate), Infected_cells_antiviral (raises the rate)
   rate = whole_organism * Rate_Law_for_IFN_release(Pi, p, Infected_cells, Infected_cells_antiviral)
   GO:0001816
8. Virus_clearence: Virions => (nothing)
   rate = whole_organism * c * Virions
9. IFN_clearence: IFN => (nothing)
   rate = whole_organism * c * IFN

Rules and equations
- Fraction_target_cells_remaining = Target_cells / Metabolite_0

Functions
- Rate_Law_for_Antiviral_response(Phi, F, I, k) = k * I + Phi * F * I
- Rate_Law_for_Virus_release(p, I, f, _I_) = p * I + (1 - f) * p * _I_
- Rate_Law_for_IFN_release(Pi, p, I, _I_) = Pi * p * (I + _I_)
- Rate_Law_for_Infection(Beta, V, T) = Beta * V * T
- Rate_Law_for_Refractory_state(Phi, F, T, R, Rho) = Phi * F * T - Rho * R

Parameters
Beta = 5e-10 cm/(#*d); Phi = 5e-10 cm/(#*d); Rho = 1 1/d; Delta = 4 1/d; k = 2 1/d; p = 2400 1/(#*d); f = 0.9; c = 14 1/d; Pi = 1; Metabolite_0 (Initial for Target_cells) = 4e+08

Initial assignments
- Metabolite_0 = Target_cells